Relations of Homo sapiens Cervonyl carnitine in Recon X, through Pathway Commons
Pathway Commons derived these pairs by rule from the database's reactions. Any PMIDs belong to those reactions, and may not test the pair.

Cervonyl carnitine is produced from (4Z,7Z,10Z,13Z,16Z,19Z)-docosahexaenoyl-CoA [PMID 1988962]; (R)-carnitine [PMID 1988962].
Cervonyl carnitine is used to produce (4Z,7Z,10Z,13Z,16Z,19Z)-docosahexaenoyl-CoA [PMID 1528846, 1988962, 11274214]; (R)-carnitine [PMID 1528846, 1988962, 11274214].
Cervonyl carnitine reacts with coenzyme A(4-) [PMID 1528846, 1988962, 11274214].